RHEA:54352: 1-O-hexadecyl-2-(5Z,8Z,11Z,14Z-eicosatetraenoyl)-sn-glycerol + CDP-choline = 1-O-hexadecyl-2-(5Z,8Z,11Z,14Z)-eicosatetraenoyl-sn-glycero-3-phosphocholine + CMP + H(+)

Left side:
- 1-O-hexadecyl-2-(5Z,8Z,11Z,14Z-eicosatetraenoyl)-sn-glycerol [1-palmityl-2-arachidonoyl-sn-glycerol]: CHEBI:77184; formula C39H70O4, charge 0; SMILES CCCCC/C=C\C/C=C\C/C=C\C/C=C\CCCC(=O)O[C@@H](CO)COCCCCCCCCCCCCCCCC
- CDP-choline [CDP-choline(1−)]: CHEBI:58779; formula C14H25N4O11P2, charge -1; SMILES C[N+](C)(C)CCOP(=O)([O-])OP(=O)([O-])OC[C@H]1O[C@@H](n2ccc(N)nc2=O)[C@H](O)[C@@H]1O
Right side:
- 1-O-hexadecyl-2-(5Z,8Z,11Z,14Z)-eicosatetraenoyl-sn-glycero-3-phosphocholine [1-O-hexadecyl-2-arachidonoyl-sn-glycero-3-phosphocholine]: CHEBI:55430; formula C44H82NO7P, charge 0; SMILES CCCCC/C=C\C/C=C\C/C=C\C/C=C\CCCC(=O)O[C@H](COCCCCCCCCCCCCCCCC)COP(=O)([O-])OCC[N+](C)(C)C
- CMP [cytidine 5'-monophosphate(2−)]: CHEBI:60377; formula C9H12N3O8P, charge -2; SMILES Nc1ccn([C@@H]2O[C@H](COP(=O)([O-])[O-])[C@@H](O)[C@H]2O)c(=O)n1
- H(+) [hydron]: CHEBI:15378; formula H, charge 1; SMILES [H+]
Reaction SMILES (left to right): CCCCC/C=C\C/C=C\C/C=C\C/C=C\CCCC(=O)O[C@@H](CO)COCCCCCCCCCCCCCCCC.C[N+](C)(C)CCOP(=O)([O-])OP(=O)([O-])OC[C@H]1O[C@@H](N2C=CC(N)=NC2=O)[C@H](O)[C@@H]1O>>CCCCC/C=C\C/C=C\C/C=C\C/C=C\CCCC(=O)O[C@H](COCCCCCCCCCCCCCCCC)COP(=O)([O-])OCC[N+](C)(C)C.NC1=NC(=O)N([C@@H]2O[C@H](COP(=O)([O-])[O-])[C@@H](O)[C@H]2O)C=C1.[H+]
Status: approved, chemically balanced.

Enzymes curated in Swiss-Prot (6 proteins, 6 organisms):
- Homo sapiens (Human): CEPT1, Choline/ethanolaminephosphotransferase 1 (Q9Y6K0; physiological direction left-to-right; experimental; PMID:10893425)
- Gallus gallus (Chicken): CEPT1, Choline/ethanolaminephosphotransferase 1 (Q5ZKD1; physiological direction left-to-right; by similarity)
- Mus musculus (Mouse): Cept1, Choline/ethanolaminephosphotransferase 1 (Q8BGS7; physiological direction left-to-right; by similarity)
- Rattus norvegicus (Rat): Cept1, Choline/ethanolaminephosphotransferase 1 (Q6AXM5; physiological direction left-to-right; by similarity)
- Xenopus laevis (African clawed frog): cept1, Choline/ethanolaminephosphotransferase 1 (Q7ZYQ3; physiological direction left-to-right; by similarity)
- Xenopus tropicalis (Western clawed frog) (Silurana tropicalis): cept1, Choline/ethanolaminephosphotransferase 1 (Q28H54; physiological direction left-to-right; by similarity)

Literature: PMID:10893425
